Possible Homo sapiens genes, matched automatically to the figure's text: PTEN, PDK1, FOXG1

Caption: Molecular mechanisms of PI3K-AKT-mTOR signaling cascade related neurodevelopmental diseases
Paper: Brain Development and Akt Signaling: the Crossroads of Signaling Pathway and Neurodevelopmental Diseases. Long Wang, et al. J Mol Neurosci. 2017;61(3):379-384. PMC5344939, F1
Pathway figure: Molecular mechanisms of PI3K-AKT-mTOR signaling cascade related neurodevelopmental diseases
